An enzyme

## Reaction
* S-adenosyl-L-methionine + cytosine1407 in 16S rRNA = S-adenosyl-L-homocysteine + 5-methylcytosine1407 in 16S rRNA

## Substrates
* S-adenosyl-L-methionine; cytosine1407 in 16S rRNA

## Products
* S-adenosyl-L-homocysteine; 5-methylcytosine1407 in 16S rRNA

Name of this enzyme: 16S rRNA (cytosine1407-C5)-methyltransferase
EC 2.1.1.178
Class: Transferases > Transferring one-carbon groups > Methyltransferases
Systematic name: S-adenosyl-L-methionine:16S rRNA (cytosine1407-C5)-methyltransferase
Also called: RNA m5C methyltransferase YebU; RsmF; YebU

## Comment
* The enzyme specifically methylates cytosine1407 at C5 in 16S rRNA.

## Orthologs
* 16S rRNA (cytosine1407-C5)-methyltransferase (rsmF, K11392): E. coli rsmF

## History
* EC 2.1.1.178 created 2010

## References
* Andersen NM and Douthwaite S. YebU is a m5C methyltransferase specific for 16 S rRNA nucleotide 1407. J Mol Biol 359:777-86 (2006) PMID:16678201
* Hallberg BM et al. The structure of the RNA m5C methyltransferase YebU from Escherichia coli reveals a C-terminal RNA-recruiting PUA domain. J Mol Biol 360:774-87 (2006) PMID:16793063
